# quinolin-2-ol,NADH:oxygen oxidoreductase (5,6-hydroxylating)
KEGG reaction R05157

[Equation]
Quinolin-2-ol + Oxygen + NADH + H+ <=> 2,5,6-Trihydroxy-5,6-dihydroquinoline + NAD+

[Compounds]
  NAD+ (C00003, C21H28N7O14P2)
  NADH (C00004, C21H29N7O14P2)
  Oxygen (C00007, O2)
  H+ (C00080, H)
  Quinolin-2-ol (C06338, C9H7NO)
  2,5,6-Trihydroxy-5,6-dihydroquinoline (C06339, C9H9NO3)

[Substrate-product pairs]
  NAD+ / NADH (RC00001)
  Quinolin-2-ol / 2,5,6-Trihydroxy-5,6-dihydroquinoline (RC00091)

[Enzymes]
  2-hydroxyquinoline 5,6-dioxygenase (EC 1.14.12.16)

[Cross-references]
  RHEA: 10979
